Possible Homo sapiens genes, matched automatically to the figure's text: ULK1, ATG101, ATG13, ATG7, ATG4B, ATG10, ATG12, ATG3, ATG5, TFEB, UVRAG

Caption: The main pathway for autophagy modulation. The several groups of autophagy-related genes including ULK1 complex, VPS34 complex, and ATG12-ATG5-ATG16L complex involved in autophagosome formation. Depletion of growth factor and/or nutrient cause the inactivation of mammalian target of rapamycin complex 1 (mTORC1) that acts as an autophagy suppressor by inhibiting ULK1 genes. AMP-activated protein kinase (AMPK) positively modulates autophagy machinery via inhibition of mTORC1 and activation of either ULK1 complex or VPS34 complex. ER-stress mediated unfolded protein response (UPR) stimulates AMPK-driven autophagy and is also involved in the process for autophagosome formation (not shown). Activated ULK1 complex resulted in activating VPS34 complex, facilitating the autophagy process including nucleation and elongation. Conversion of LC3I into phosphatidylethanolamine (PE)-LC3II, a key substrate for autophagosome membrane assembly, is mediated by two ubiquitin-like conjugation systems including ATG4B, ATG7, ATG3, and ATG12-ATG5-ATG16L complex. Subsequently, closed autophagosome fuses with lysosome to form an autolysosome, which leads to autophagy degradation of cytoplasmic components. This process is sustained by preventing the mTORC1-mediated phosphorylation of transcription factor EB (TFEB), which induces the expression of genes involved in autophagosome and lysosome biogenesis. CLEAR, coordinated lysosomal expression and regulation motif; PI3K, phosphoinositide-3-kinase; AKT, protein kinase B; UVRAG, UV radiation resistance-associated gene protein.
Paper: Modulation of the Autophagy-Lysosomal Pathway in Hepatocellular Carcinoma Using Small Molecules. Yu Geon Lee, et al. Molecules. 2020 Apr;25(7):1580. PMC7181071, F1
Pathway figure: Main pathway for autophagy modulation
